carbofuran degradation III (MetaCyc pathway; reactions matched in BKMS-react)

1. carbofuran + H2O + H+ = carbofuran phenol + methylamine + CO2
   enzyme: N-methylcarbamate hydrolase (EC 3.5.1.137)
   note: natural substrates
   ids: MetaCyc RXN-22229; BRENDA BS460863
Gene names in square brackets are Swiss-Prot proteins with that EC number.